Regulon: EutR regulon
Organism: Oceanicola batsensis HTCC2597
Source: RegPrecise 3
Regulator type: Transcription factor
Size: 9 genes in 2 operons
Method: comparative genomics reconstruction; positions are relative to the first gene's start codon
Biological process: Ethanolamine utilization
Effector: Ethanolamine
Regulator family: RpiR
Regulog: EutR - Rhodobacterales

Regulated operons:
Operon eutA-eutQ-eutM-eutP-eutB-OB2597_08984-eutX-eutY
  Site: TTTGTAGAAATTGTTACAGG at -53 (score 5.3)
  eutA (OB2597_09009): COG3931: Predicted N-formylglutamate amidohydrolase
  eutQ (OB2597_09004): TRAP-type ethanolamine transport system, small permease component
  eutM (OB2597_08999): TRAP-type ethanolamine transport system, large permease component
  eutP (OB2597_08994): TRAP-type ethanolamine transport system, periplasmic component
  eutB (OB2597_08989): glutamine synthetase family protein
  OB2597_08984: BIPHENYL-2,3-DIOL 1,2-DIOXYGENASE III (EC 1.13.11.39)
  eutX (OB2597_08979): Aldehyde dehydrogenase (EC 1.2.1.3)
  eutY (OB2597_08974): Alcohol dehydrogenase (EC 1.1.1.1)
Operon eutR
  Site: CCTGTAACAATTTCTACAAA at -53 (score 5.3)
  eutR (OB2597_09014): Transcriptional regulator of ethanolamine utilization, RpiR family
